(4-propyl-L-prolyl)adenylate (cpd46338) in ModelSEED biochemistry

formula C18H27N6O8P, charge 0, mass 486.42; SMILES CCC[C@H]1C[NH2+][C@H](C(=O)OP(=O)([O-])OC[C@H]2O[C@@H](n3cnc4c(N)ncnc43)[C@H](O)[C@@H]2O)C1; InChIKey UARONCKHBZITDX-QGGMLDPDSA-N

MetaCyc CPD-22827

Consumed in:
- PPi + (4-propyl-L-prolyl)adenylate => ATP + H+ + 4-propyl-L-proline (rxn57329)
- (4-propyl-L-prolyl)adenylate + a holo-[4-propyl-L-proline-carrier protein] <=> AMP + H+ + (4-propyl-L-prolyl)-[4-propyl-L-proline-carrier protein] (rxn57698)